Pathway: protein glycosylation
Organism: Mus spicilegus (Mound-building mouse)

Class: Protein modification

Member: UDP-GalNAc:beta-1,3-N-acetylgalactosaminyltransferase 1, gene B3galnt1, UniProt Q793U7, EC 2.4.1.79
  a globoside Gb3Cer (d18:1(4E)) + UDP-N-acetyl-alpha-D-galactosamine => a globoside Gb4Cer (d18:1(4E)) + UDP + H(+) [RHEA:22252]
  Cofactors: Mg(2+)
  Location: Golgi apparatus membrane; Single-pass type II membrane protein
